EC 3.1.27.10: rRNA endonuclease (BRENDA)
Reaction: hydrolysis of the phosphodiester linkage between guanosine and adenosine residues at one specific position in 28S rRNA from rat ribosomes
Class: Hydrolases > Acting on ester bonds > Endoribonucleases producing 3'-phosphomonoesters
Synonyms: alpha-sarcin, alpha-sarcin-like ribotoxin restrictocin, ribotoxin